Reaction: UDP (MNXM1102128) + Cyanidin 3-O-glucoside (MNXM1371016) = UDP-alpha-D-glucose (MNXM1364019) + Cyanidin (MNXM722362)
Not balanced or not checked.

The same reaction in each source database:
- ModelSEED: UDP-glucose + Cyanidin = UDP + Cyanidin 3-O-glucoside

Names: UDP-glucoronosyl/UDP-glucosyl transferase family protein; R_R06535_c; flavonol 3-O-glucosyltransferase
EC numbers: 2.4.1.91 (flavonol 3-O-glucosyltransferase)
Source identifiers: ModelSEED rxn31375
MetaNetX MNXR179766
